Pathway: pyridoxal 5'-phosphate salvage
Organism: Mycobacterium leprae (strain TN)

Class: Cofactor metabolism

Sub-pathway: pyridoxal 5'-phosphate from pyridoxamine 5'-phosphate
Step 1 of 1: Pyridoxine/pyridoxamine 5'-phosphate oxidase, gene pdxH (ML2131), UniProt O33065, EC 1.4.3.5
  pyridoxamine 5'-phosphate + O2 + H2O = pyridoxal 5'-phosphate + H2O2 + NH4(+) [RHEA:15817]
  pyridoxine 5'-phosphate + O2 = pyridoxal 5'-phosphate + H2O2 [RHEA:15149]
  Cofactors: FMN
  Function: Catalyzes the oxidation of either pyridoxine 5'-phosphate (PNP) or pyridoxamine 5'-phosphate (PMP) into pyridoxal 5'-phosphate (PLP).
  Evidence for the pathway: by sequence model

Sub-pathway: pyridoxal 5'-phosphate from pyridoxine 5'-phosphate
Step 1 of 1: Pyridoxine/pyridoxamine 5'-phosphate oxidase, gene pdxH (ML2131), UniProt O33065, EC 1.4.3.5
  pyridoxamine 5'-phosphate + O2 + H2O = pyridoxal 5'-phosphate + H2O2 + NH4(+) [RHEA:15817]
  pyridoxine 5'-phosphate + O2 = pyridoxal 5'-phosphate + H2O2 [RHEA:15149]
  Cofactors: FMN
  Evidence for the pathway: by sequence model
